Organism: Homo sapiens

Receptors in cell-cell communication lists:
1. PIGR (Polymeric immunoglobulin receptor): listed by CellTalkDB, LIANA consensus, NicheNet v2; PMID 17237408

Ligand: PIGA
Protein name: Phosphatidylinositol N-acetylglucosaminyltransferase subunit A